Automatic matches of the figure's words to Homo sapiens gene names (unchecked): BIK, BAD, BID, BAX, APAF1, XIAP

Caption: Targeting Bcl-2 family protein. (A) Bcl-2 family of proteins and their role in the intrinsic apoptotic pathway. (B) Chemical structures of ABT-737, Navitoclax, Venetoclax, and APG-2575
Paper: Emerging opportunities to treat drug-resistant breast cancer: Discovery of novel small-molecule inhibitors against different targets. Ruixian Chen, et al. Front Pharmacol. 2025;16(NA). PMC12425923, F11
Pathway figure: Targeting Bcl-2 family protein
